Regulon: KojR regulon
Species: Bacillus halodurans C-125
Database: RegPrecise 3
Biological process: Kojibiose utilization
Effector: Kojibiose
Regulator family: LacI
Regulator locus tag: BH3692
Regulog: KojR - Bacillales
Regulator type: Transcription factor
Regulation mode: repressor
Size: 5 genes in 2 operons
Method: comparative genomics reconstruction; positions are relative to the first gene's start codon

Regulated operons:
- gdb1-kojE-kojF-kojG. Sites: AAACCGAAACGTTTTGGATT at -153 (score 7); GATCCAAAACGTTTCGGATG at -55 (score 5.5). Genes: gdb1 (BH3691): Glycogen debranching enzyme; kojE (BH3690): Kojibiose ABC transporter, substrate-binding protein; kojF (BH3689): Kojibiose ABC transporter, permease protein 1; kojG (BH3688): Kojibiose ABC transporter, permease protein 2.
- kojR. Site: CAACCGAAACGTTTTGGAGG at -26 (score 7). Genes: kojR (BH3692): Kojibiose transcriptional regulator KojR, LacI family.
